MNXR133963: reaction in the MetaNetX namespace

Reaction: N-Succinyl-L-methionine + H2O = 2 H(+) + succinate + L-methionine
Mass and charge balanced.
Compounds:
- N-Succinyl-L-methionine (MNXM164980; sabiorkM:24607), C9H15NO5S, charge 0, SMILES CSCC[C@H](N=C(O)CCC(=O)O)C(=O)O
- H2O (WATER; mnx:WATER), H2O, charge 0, SMILES [H]O[H]
- H(+) (MNXM1; mnx:PROTON), H, charge 1, SMILES [H+]
- succinate (MNXM25; chebi:30031), C4H4O4, charge -2, SMILES O=C([O-])CCC(=O)[O-]
- L-methionine (MNXM738804; chebi:57844), C5H11NO2S, charge 0, SMILES CSCC[C@H]([NH3+])C(=O)[O-]
EC numbers: 3.5.1

The same reaction in each source database:
- SABIO-RK 9748: H2O + N-Succinyl-L-methionine = L-Methionine + Succinate
